Autism spectrum disorder and the role of nuclear hormone receptors: insights and therapeutic implications
Autism spectrum disorder and the role of nuclear hormone receptors: insights and therapeutic implications. Shivakanth Chintalapally, et al. Front Neurosci. 2025;19(NA). PMC12611937, F3

An overview of RORA in regulation of the pathways implicated in ASD

Text mining of the figure suggests these Homo sapiens genes: RORA, SHH, ITPR1, SLC1A6, PCP4, PCP2, DCX, APOA1, APOC3, GPX1, CYP19A1, SOD2
